SDC1
Organism: Homo sapiens
Identifier: P18827
Protein name: Syndecan-1

Regulation collected from pathway and interaction resources:
1. PTN (Pleiotrophin) acts on SDC1 [CellChatDB, CellTalkDB, Cellinker, EMBRACE, Fantom5, HINT, HPRD, Ramilowski2015, SPIKE, STRING, iTALK; PMID 7592855, 25620911, 28356350, 15226297, 8175719, 16713569]
2. FGF2 (Fibroblast growth factor 2) acts on SDC1 [BioGRID, CellTalkDB, Cellinker, EMBRACE, Fantom5, HPRD, ICELLNET, Ramilowski2015, STRING, connectomeDB2020, iTALK; PMID 16982797, 19802384, 1969657, 8609172, 8621465]
3. CCL5 (C-C motif chemokine 5) acts on SDC1 [CellTalkDB, Cellinker, Fantom5, HPRD, ICELLNET, Ramilowski2015, SPIKE, STRING, connectomeDB2020, iTALK; PMID 14637022, 12270118, 8573157, 16189514]
4. SLIT2 (Slit homolog 2 protein) activates SDC1 [CellTalkDB, Fantom5, HPMR, Ramilowski2015, Wang, connectomeDB2020, iTALK; PMID 10102268, 15130495, 14761655, 15]
5. MDK (Midkine) acts on SDC1 [CellChatDB, CellTalkDB, Cellinker, EMBRACE, Fantom5, HPRD, Ramilowski2015, SPIKE, connectomeDB2020, iTALK; PMID 9089390, 28356350, 16713569]
6. LACRT (Extracellular glycoprotein lacritin) acts on SDC1 [BioGRID, CellTalkDB, Cellinker, Fantom5, HPRD, Ramilowski2015, STRING, connectomeDB2020, iTALK; PMID 23504321, 16982797]
7. LPL (Lipoprotein lipase) acts on SDC1 [CellTalkDB, Cellinker, EMBRACE, Fantom5, Ramilowski2015, STRING, connectomeDB2020, iTALK; PMID 9294130, 31543446]
8. MMP14 (Matrix metalloproteinase-14) activates SDC1 [HINT, HPRD, Wang; PMID 12464176, 12904296]
9. SLIT1 (Slit homolog 1 protein) activates SDC1 [EMBRACE, Fantom5, HPMR, Ramilowski2015, Wang, connectomeDB2020, iTALK; PMID 10433822, 14761655]
10. SRC (Proto-oncogene tyrosine-protein kinase Src) acts on SDC1 [PhosphoSite; PMID 19228696, 29109268]
11. THBS1 (Thrombospondin-1) activates SDC1 [CellChatDB, CellTalkDB, Fantom5, HPMR, Ramilowski2015, Wang, connectomeDB2020, iTALK; PMID 11257118, 1969657]
12. AGRP (Agouti-related protein) acts on SDC1 [Cellinker; PMID 11461706]
13. ANGPTL4 (Angiopoietin-related protein 4) acts on SDC1 [CellChatDB, Cellinker; PMID 29017031]
14. CASK (Peripheral plasma membrane protein CASK) acts on SDC1 [DOMINO, HPRD, LMPID, PDZBase, PhosphoPoint, SPIKE; PMID 9660868]
15. COL1A1 (Collagen alpha-1(I) chain) activates SDC1 [CellChatDB, Cellinker, KEGG, Wang; PMID 1969657]
16. COL1A2 (Collagen alpha-2(I) chain) activates SDC1 [CellChatDB, Cellinker, Wang; PMID 1969657]
17. COL3A1 (Collagen alpha-1(III) chain) activates SDC1 [Cellinker, Wang; PMID 1969657]
18. COL5A1 (Collagen alpha-1(V) chain) activates SDC1 [Cellinker, Wang; PMID 1969657]
19. COL5A2 (Collagen alpha-2(V) chain) activates SDC1 [Cellinker, Wang; PMID 1969657]
20. COL5A3 (Collagen alpha-3(V) chain) activates SDC1 [Cellinker, Wang; PMID 1969657]
21. CXCL8 (Interleukin-8) acts on SDC1 [CellTalkDB, Cellinker, Fantom5, HPRD, InnateDB, Ramilowski2015, STRING, connectomeDB2020, iTALK; PMID 12902511]
22. FN1 (Fibronectin) activates SDC1 [CellChatDB, Cellinker, KEGG, Wang; PMID 1969657]
23. HGF (Hepatocyte growth factor) acts on SDC1 [CellTalkDB, Cellinker, EMBRACE, Fantom5, HPRD, ICELLNET, Ramilowski2015, STRING, connectomeDB2020, iTALK; PMID 11830493]
24. HMGB1 (High mobility group protein B1) acts on SDC1 [CellTalkDB, EMBRACE, Fantom5, Ramilowski2015, connectomeDB2020, iTALK, talklr; PMID 1369684]
25. HSPG2 (Basement membrane-specific heparan sulfate proteoglycan core protein) acts on SDC1 [CellTalkDB, Fantom5, STRING, iTALK; PMID 32196115]
26. ITGA2 (Integrin alpha-2) acts on SDC1 [Cellinker; PMID 18657535]
27. ITGB1 (Integrin beta-1) acts on SDC1 [Cellinker; PMID 18657535]
28. LAMA5 (Laminin subunit alpha-5) acts on SDC1 [CellTalkDB, EMBRACE, Fantom5, STRING, iTALK; PMID 32196115]
29. MMP7 (Matrilysin) activates SDC1 [CellTalkDB, Wang; PMID 26934670]
30. PRKACA (cAMP-dependent protein kinase catalytic subunit alpha) activates SDC1 [NCI-PID, Wang; PMID 16807246]
31. THBS2 (Thrombospondin-2) activates SDC1 [CellChatDB, Cellinker, Wang; PMID 1969657]
32. THBS3 (Thrombospondin-3) activates SDC1 [CellChatDB, Cellinker, Wang; PMID 1969657]
33. THBS4 (Thrombospondin-4) activates SDC1 [CellChatDB, Cellinker, Wang; PMID 1969657]
34. TNC (Tenascin) activates SDC1 [CellChatDB, CellTalkDB, EMBRACE, Fantom5, KEGG, STRING, Wang, iTALK; PMID 32196115]
35. Signalling regulators without a cited paper, each activates SDC1: COL11A1, COL11A2, MMP1, NR1H4, PPIB, TGFB1, TGFBR2 [Wang]; COL2A1, COL4A1, COL4A2, COL4A4, COL4A6, COL6A1, COL6A2, COL6A3, COL6A6, TNN, TNR, TNXB [CellChatDB, Wang]; COMP [CellChatDB, KEGG, Wang]; HPSE [KEGG, Wang]; PRG4, SCN8A, SEPTIN9 [KEGG]
36. Signalling regulators without a cited paper, each acts on SDC1: COL4A3, COL4A5, COL6A5, COL9A1, COL9A2, COL9A3 [CellChatDB]
37. Signalling regulators without a cited paper, each activates (majority of sources) or inhibits SDC1: MMP9 [KEGG, Wang]
38. PPARA (Peroxisome proliferator-activated receptor alpha) induces transcription of SDC1 [ExTRI, NTNU.Curated; PMID 18413760, 18450755]
39. NFKB1 complex induces transcription of SDC1 [ExTRI, TRRUST; PMID 16132527]
40. NFKB1 (Nuclear factor NF-kappa-B p105 subunit) induces transcription of SDC1 [TRRUST, DoRothEA confidence D; PMID 16132527]
41. NFKB1+NFKB2 complex induces transcription of SDC1 [ExTRI, TRRUST; PMID 16132527]
42. NFKB1+REL complex induces transcription of SDC1 [ExTRI, TRRUST; PMID 16132527]
43. NFKB1+RELA complex induces transcription of SDC1 [ExTRI, TRRUST; PMID 16132527]
44. NFKB1+RELB complex induces transcription of SDC1 [ExTRI, TRRUST; PMID 16132527]
45. NFKB2 complex induces transcription of SDC1 [ExTRI, TRRUST; PMID 16132527]
46. NFKB2+REL complex induces transcription of SDC1 [ExTRI, TRRUST; PMID 16132527]
47. NFKB2+RELA complex induces transcription of SDC1 [ExTRI, TRRUST; PMID 16132527]
48. NFKB2+RELB complex induces transcription of SDC1 [ExTRI, TRRUST; PMID 16132527]
49. PPARG (Peroxisome proliferator-activated receptor gamma) induces transcription of SDC1 [ExTRI, NTNU.Curated; PMID 18413760]
50. REL complex induces transcription of SDC1 [ExTRI, TRRUST; PMID 16132527]
51. RELA complex induces transcription of SDC1 [ExTRI, TRRUST; PMID 16132527]
52. RELA (Transcription factor p65) induces transcription of SDC1 [TRRUST, DoRothEA confidence D; PMID 16132527]
53. RELA+RELB complex induces transcription of SDC1 [ExTRI, TRRUST; PMID 16132527]
54. RELB complex induces transcription of SDC1 [ExTRI, TRRUST; PMID 16132527]
55. REL+RELA complex induces transcription of SDC1 [ExTRI, TRRUST; PMID 16132527]
56. REL+RELB complex induces transcription of SDC1 [ExTRI, TRRUST; PMID 16132527]
57. RUNX2 (Runt-related transcription factor 2) induces transcription of SDC1 [ExTRI, NTNU.Curated; PMID 19259985]
58. hsa-miR-10b-5p targets the mRNA of SDC1 [miRTarBase; PMID 22573479, 23206733]
59. hsa-miR-665 targets the mRNA of SDC1 [miRTarBase; PMID 1, 33042414]
60. hsa-miR-10a-5p targets the mRNA of SDC1 [miRTarBase; PMID 32153518]
61. hsa-miR-143 targets the mRNA of SDC1 [miRTarBase; PMID 24722758]
62. hsa-miR-494-3p targets the mRNA of SDC1 [miRTarBase; PMID 23728345]
63. Phosphorylation at Tyr286 by SRC [PhosphoSite]
64. Binding partners, no direction known: APP [HINT, InnateDB; PMID 21832049]; CTSG [HPRD, SPIKE; PMID 9565572, 16189514]; SDC1 [DIP, Lit-BM-17; PMID 18093920]; SDCBP [CA1, Cui2007, HPRD, LMPID, Wang; PMID 10770943, 11179419, 9391086, 19228696]; TIAM1 [DIP, HINT, IntAct, LMPID; PMID 23395182, 20361982]

Intercellular roles and location: adhesion, cell adhesion, cell surface, cell surface ligand, extracellular, intracellular, ligand, ligand regulator, matrix adhesion, plasma membrane, plasma membrane transmembrane, receptor, receptor regulator, secreted, transmembrane, transmembrane predicted
NetPath pathways: Epidermal growth factor receptor (EGFR); Fibroblast growth factor-1 (FGF1)